# 2'-5'-oligoadenylate synthetase family
Organism: Homo sapiens
Source: HGNC, mainclass

Members (4):
1. OAS1, OAS2, OAS3, OASL